Possible mechanisms of cancers caused by Porphyromonas gingivalis
Porphyromonas gingivalis and digestive system cancers. Ying Zhou, et al. World J Clin Cases. 2019 Apr 6;7(7):819-829. PMC6473131, F1

Possible mechanisms of cancers caused by Porphyromonas gingivalis. When Porphyromonas gingivalis (P. gingivalis) infects the host, the expression of the B7-H1 receptor is activated, contributing to anergy and apoptosis of activated T cells, which eventually leads to immune evasion. Nucleoside diphosphate kinas (NDK) from P. gingivalis antagonizes ATP activation of purinergic receptor (P2X7) receptors and thus reduces the production of interleukin-1β and promotes tumourigenesis. NDK also phosphorylates heat shock protein 27 (HSP27); the phosphorylation of HSP27 and ATP activation of P2X7 receptor both inhibit apoptosis. The upregulation of miRNA-203 leads to inhibition of the negative regulator suppressor of cytokine signaling-3 (SOCS3), and SOCS3 can play a role of inhibiting JAK/STAT3 signalling, while the activation of Jak1/Akt/Stat3 signalling pathways and the increased Bcl2: Bax ratio induced by P. gingivalis infection both curtail the release of cytochrome c and block the activation of caspase-9 and caspase-3 that positively correlate with apoptosis. By activating the ERK1/2-Ets1, p38/HSP27, and PAR2/NF-kB signalling pathways, P. gingivalis induces the expression of proMMP-9, and the levels of MMPs also substantially increase after P. gingivalis infection; both consequently promote the invasion of tumour cells. P. gingivalis causes the host to be in a chronic inflammatory state. Inflammatory factors, such as IL-6 and IL-8, are subsequently released; the former causes DNA hypomethylation and tumourigenesis, and the latter inhibits the levels of MMPs and makes connections with the invasion of tumour cells. Additionally, the metabolism of carcinogenic substances and the activation of TRL are involved in tumourigenesis as well. NDK: Nucleoside diphosphate kinase; P2X7: Purinergic receptor; IL-1β: Interleukin-1β; HSP27: Heat shock protein 27; miR-203: miRNA-203; SOCS3: Suppressor of cytokine signaling-3; Jak1: Janus kinase 1; Stat3: Signal transducer and activator of transcription-3; Akt: Protein kinase B; Jak1/Stat3/Akt: Jak1/Stat3/Akt pathway; ERK1/2: Extracellular signal‐regulated kinase 1 and 2; Ets1: Ever shorter telomere 1; PAR2: Protease-activated receptor 2; NF-kB: Nuclear factor-kappa B; proMMP-9: Pro-matrix metalloproteinase-9; MMPs: Matrix metalloproteinase; IL-8/IL-6: Interleukin 8/interleukin 6; TLR: Toll-like receptor; BCL-2: B cell CLL/lymphoma-2.

Candidate Homo sapiens genes, from OCR of the figure and alias matching: SOCS3, JAK1, STAT3, MMP12, MMP1, IL1B
